A KEGG BRITE hierarchy (part 22 of 34)

## 2. Transferase reactions
      R00660 Phosphoenolpyruvate + UDP-N-acetyl-alpha-D-glucosamine  UDP-N-acetyl-3-(1-carboxyvinyl)-D-glucosamine + Orthophosphate
    2.5.1.9
      R00066 2 6,7-Dimethyl-8-(D-ribityl)lumazine  Riboflavin + 5-Amino-6-(1-D-ribitylamino)uracil
    2.5.1.10
      R02003 Geranyl diphosphate + Isopentenyl diphosphate  Diphosphate + trans,trans-Farnesyl diphosphate
    2.5.1.15
      R03067 6-Hydroxymethyl-7,8-dihydropterin diphosphate + 4-Aminobenzoate  Diphosphate + Dihydropteroate
      R03066 6-(Hydroxymethyl)-7,8-dihydropterin + 4-Aminobenzoate  Dihydropteroate + H2O
    2.5.1.16
      R01920 S-Adenosylmethioninamine + Putrescine  5'-Methylthioadenosine + Spermidine
      R08359 S-Adenosylmethioninamine + Cadaverine  5'-Methylthioadenosine + Aminopropylcadaverine
    2.5.1.17
      R12183 2 ATP + 2 Cob(II)alamin + [Reduced NADPH---hemoprotein reductase]  2 Triphosphate + 2 Cobamide coenzyme + [Oxidized NADPH---hemoprotein reductase]
      R12184 2 ATP + 2 Cob(II)yrinate a,c diamide + [Reduced NADPH---hemoprotein reductase]  2 Triphosphate + 2 Adenosyl cobyrinate a,c diamide + [Oxidized NADPH---hemoprotein reductase]
      R01492 ATP + Cob(I)alamin  Triphosphate + Cobamide coenzyme
      R05220 Cob(I)yrinate a,c diamide + ATP  Adenosyl cobyrinate a,c diamide + Triphosphate
      R07268 ATP + Cobinamide  Triphosphate + Adenosyl cobinamide
    2.5.1.18
      R03522 RX + Glutathione  Halide + R-S-Glutathione
      R08511 Nitrile + Glutathione  Hydrogen cyanide + R-S-Glutathione
      R08512 Sulfuric monoester + Glutathione  Sulfate + R-S-Glutathione
      R07002 (1R,2S)-Naphthalene 1,2-oxide + Glutathione  (1R)-Hydroxy-(2R)-glutathionyl-1,2-dihydronaphthalene
      R07003 (1S,2R)-Naphthalene 1,2-oxide + Glutathione  (1R)-Glutathionyl-(2R)-hydroxy-1,2-dihydronaphthalene
      R07004 (1S,2R)-Naphthalene 1,2-oxide + Glutathione  (1S)-Hydroxy-(2S)-glutathionyl-1,2-dihydronaphthalene
      R07023 1-Nitronaphthalene-7,8-oxide + Glutathione  1-Nitro-7-hydroxy-8-glutathionyl-7,8-dihydronaphthalene
      R07024 1-Nitronaphthalene-7,8-oxide + Glutathione  1-Nitro-7-glutathionyl-8-hydroxy-7,8-dihydronaphthalene
      R07025 1-Nitronaphthalene-5,6-oxide + Glutathione  1-Nitro-5-hydroxy-6-glutathionyl-5,6-dihydronaphthalene
      R07026 1-Nitronaphthalene-5,6-oxide + Glutathione  1-Nitro-5-glutathionyl-6-hydroxy-5,6-dihydronaphthalene
      R07069 Bromobenzene-3,4-oxide + Glutathione  3,4-Dihydro-3-hydroxy-4-S-glutathionyl bromobenzene
      R07070 Bromobenzene-2,3-oxide + Glutathione  2,3-Dihydro-2-S-glutathionyl-3-hydroxy bromobenzene
      R07083 Benzo[a]pyrene-4,5-oxide + Glutathione  4,5-Dihydro-4-hydroxy-5-S-glutathionyl-benzo[a]pyrene
      R07084 Benzo[a]pyrene-7,8-dihydrodiol + Glutathione  7,8-Dihydro-7-hydroxy-8-S-glutathionyl-benzo[a]pyrene + H2O
      R07091 2,2-Dichloroacetaldehyde + Glutathione  S-(2,2-Dichloro-1-hydroxy)ethyl glutathione
      R07092 1,1-Dichloroethylene epoxide + Glutathione  2-(S-Glutathionyl)acetyl chloride + Hydrochloric acid
      R07093 Chloroacetyl chloride + Glutathione  S-(2-Chloroacetyl)glutathione + Hydrochloric acid
      R07094 2-(S-Glutathionyl)acetyl chloride + Glutathione  2-(S-Glutathionyl)acetyl glutathione + Hydrochloric acid
      R07100 Trichloroethene + Glutathione  S-(1,2-Dichlorovinyl)glutathione + Hydrochloric acid
      R07113 1,2-Dibromoethane + Glutathione + H+  Glutathione episulfonium ion + 2 Hydrobromic acid
      R07116 2-Bromoacetaldehyde + Glutathione  S-(Formylmethyl)glutathione + Hydrobromic acid
      R08280 Aldophosphamide + Glutathione  4-Glutathionyl cyclophosphamide + H2O
      R09409 Aflatoxin B1-exo-8,9-epoxide + Glutathione  Aflatoxin B1exo-8,9-epoxide-GSH
      R11905 Hepatotoxins + Glutathione  R-S-Glutathione
    2.5.1.19
      R03460 Phosphoenolpyruvate + Shikimate 3-phosphate  Orthophosphate + 5-O-(1-Carboxyvinyl)-3-phosphoshikimate
    2.5.1.20
      R08400 poly-cis-Polyprenyl diphosphate + Isopentenyl diphosphate  poly-cis-Polyprenyl diphosphate longer by one C5 unit + Diphosphate
      R03917 n Isopentenyl diphosphate  cis-1,4-Polyisoprene + n Diphosphate
    2.5.1.21
      R00702 2 trans,trans-Farnesyl diphosphate  Diphosphate + Presqualene diphosphate
      R02872 Presqualene diphosphate + NADPH + H+  Diphosphate + Squalene + NADP+
      R06223 2 trans,trans-Farnesyl diphosphate + NADPH + H+  Squalene + 2 Diphosphate + NADP+
    2.5.1.22
      R02869 S-Adenosylmethioninamine + Spermidine  5'-Methylthioadenosine + Spermine
    2.5.1.23
      R03271 S-Adenosylmethioninamine + 1,3-Diaminopropane  5'-Methylthioadenosine + Norspermidine + H+
    2.5.1.24
      R03726 S-Adenosyl-L-methionine + N6-(Delta2-Isopentenyl)-adenine  5'-Methylthioadenosine + Discadenine
    2.5.1.25
      R03019 S-Adenosyl-L-methionine + tRNA uridine  5'-Methylthioadenosine + 3-[(3S)-3-Amino-3-carboxypropyl]-uridine in tRNA
    2.5.1.26
      R04311 Acylglycerone phosphate + Long-chain alcohol  O-Alkylglycerone phosphate + Long-chain acid anion
    2.5.1.27
      R04038 Dimethylallyl diphosphate + AMP  Diphosphate + N6-(delta2-Isopentenyl)-adenosine 5'-monophosphate
    2.5.1.28
      R01659 Dimethylallyl diphosphate + Isopentenyl diphosphate  Diphosphate + Neryl diphosphate
    2.5.1.29
      R02061 trans,trans-Farnesyl diphosphate + Isopentenyl diphosphate  Diphosphate + Geranylgeranyl diphosphate
    2.5.1.30
      R09247 trans,trans-Farnesyl diphosphate + 4 Isopentenyl diphosphate  all-trans-Heptaprenyl diphosphate + 4 Diphosphate
    2.5.1.31
      R06447 trans,trans-Farnesyl diphosphate + 8 Isopentenyl diphosphate  di-trans,poly-cis-Undecaprenyl diphosphate + 8 Diphosphate
    2.5.1.32
      R02065 2 Geranylgeranyl diphosphate  Diphosphate + Prephytoene diphosphate
      R04218 Prephytoene diphosphate  Diphosphate + 15-cis-Phytoene
      R10177 2 Geranylgeranyl diphosphate  15-cis-Phytoene + 2 Diphosphate
      R07270 Prephytoene diphosphate  all-trans-Phytoene + Diphosphate
      R07916 2 Geranylgeranyl diphosphate  all-trans-Phytoene + 2 Diphosphate
    2.5.1.34
      R01657 Dimethylallyl diphosphate + L-Tryptophan  Diphosphate + 4-(3-Methylbut-2-enyl)-L-tryptophan
      R02943 Tryptophan + Dimethylallyl diphosphate  Dimethylallyltryptophan + Diphosphate
    2.5.1.35
      R03799 2 Dimethylallyl diphosphate + Aspulvinone E  2 Diphosphate + Aspulvinone H
    2.5.1.36
      R07271 Dimethylallyl diphosphate + 3,6,9-Trihydroxypterocarpan  Diphosphate + Glyceocarpin
      R07272 Dimethylallyl diphosphate + 3,6,9-Trihydroxypterocarpan  Diphosphate + 4-Glyceollidin
    2.5.1.38
      R10881 S-Adenosyl-L-methionine + Nocardicin G  5'-Methylthioadenosine + Isonocardicin C
      R03072 S-Adenosyl-L-methionine + Nocardicin E  5'-Methylthioadenosine + Isonocardicin A
    2.5.1.39
      R05000 all-trans-Polyprenyl diphosphate + 4-Hydroxybenzoate  4-Hydroxy-3-polyprenylbenzoate + Diphosphate
      R05615 all-trans-Octaprenyl diphosphate + 4-Hydroxybenzoate  3-Octaprenyl-4-hydroxybenzoate + Diphosphate
      R05616 all-trans-Hexaprenyl diphosphate + 4-Hydroxybenzoate  3-Hexaprenyl-4-hydroxybenzoate + Diphosphate
      R07273 all-trans-Nonaprenyl diphosphate + 4-Hydroxybenzoate  Diphosphate + 3-Nonaprenyl-4-hydroxybenzoate
    2.5.1.41
      R04158 Geranylgeranyl diphosphate + sn-Glycerol 1-phosphate  Diphosphate + 3-(O-Geranylgeranyl)-sn-glycerol 1-phosphate
    2.5.1.42
      R04520 Geranylgeranyl diphosphate + 3-(O-Geranylgeranyl)-sn-glycerol 1-phosphate  Diphosphate + 2,3-Bis-(O-geranylgeranyl)-sn-glycerol 1-phosphate
    2.5.1.43
      R00075 3 S-Adenosyl-L-methionine  3 5'-Methylthioadenosine + Nicotianamine
    2.5.1.44
      R00018 2 Putrescine  sym-Homospermidine + Ammonia
      R01919 Putrescine + Spermidine  sym-Homospermidine + 1,3-Diaminopropane
    2.5.1.45
      R01919 Putrescine + Spermidine  sym-Homospermidine + 1,3-Diaminopropane
    2.5.1.46
      R05329 [eIF5A-precursor]-lysine + Spermidine  [eIF5A-precursor]-deoxyhypusine + 1,3-Diaminopropane
      R07477 Spermidine + NAD+  Dehydrospermidine + NADH + H+
      R07478 N-(4-Aminobutylidene)-[eIF5A-precursor]-lysine + NADH + H+  [eIF5A-precursor]-deoxyhypusine + NAD+
      R07479 Dehydrospermidine + [eIF5A-precursor]-lysine  N-(4-Aminobutylidene)-[eIF5A-precursor]-lysine + 1,3-Diaminopropane
      R07480 N-(4-Aminobutylidene)-[eIF5A-precursor]-lysine + [eIF5A-precursor]-lysine  N-(4-Aminobutylidene)-[eIF5A-precursor]-lysine + [eIF5A-precursor]-lysine
    2.5.1.47
      R00897 O-Acetyl-L-serine + Hydrogen sulfide  L-Cysteine + Acetate
      R03601 O-Acetyl-L-serine + Hydrogen selenide  L-Selenocysteine + Acetate
      R04859 O-Acetyl-L-serine + Thiosulfate + Thioredoxin + H+  L-Cysteine + Sulfite + Thioredoxin disulfide + Acetate
      R07274 O-Phospho-L-serine + Hydrogen sulfide  L-Cysteine + Orthophosphate
    2.5.1.48
      R03260 O-Succinyl-L-homoserine + L-Cysteine  L-Cystathionine + Succinate
      R00999 O-Succinyl-L-homoserine + H2O  2-Oxobutanoate + Succinate + Ammonia
      R01288 O-Succinyl-L-homoserine + Hydrogen sulfide  L-Homocysteine + Succinate
      R02508 Cystathionine + Succinate  O-Succinyl-L-homoserine + L-Cysteine
      R03217 O-Acetyl-L-homoserine + L-Cysteine  L-Cystathionine + Acetate
      R04944 O-Phosphorylhomoserine + L-Selenocysteine  L-Selenocystathionine + Orthophosphate
      R04945 O-Acetyl-L-homoserine + L-Selenocysteine  L-Selenocystathionine + Acetate
      R04946 O-Succinyl-L-homoserine + L-Selenocysteine  L-Selenocystathionine + Succinate
    2.5.1.49
      R00651 O-Acetyl-L-homoserine + Methanethiol  L-Methionine + Acetate
      R01287 O-Acetyl-L-homoserine + Hydrogen sulfide  L-Homocysteine + Acetate
      R04859 O-Acetyl-L-serine + Thiosulfate + Thioredoxin + H+  L-Cysteine + Sulfite + Thioredoxin disulfide + Acetate
    2.5.1.50
      R03133 O-Acetyl-L-serine + Zeatin  Lupinate + Acetate
    2.5.1.51
      R03134 O-Acetyl-L-serine + Pyrazole  3-(Pyrazol-1-yl)-L-alanine + Acetate
    2.5.1.52
      R04091 O-Acetyl-L-serine + 3,4-Dihydroxypyridine + H+  3-(3,4-Dihydroxypyridin-1-yl)-L-alanine + Acetate
    2.5.1.53
      R03131 O-Acetyl-L-serine + Uracil  3-(Uracil-1-yl)-L-alanine + Acetate
    2.5.1.54
      R01826 Phosphoenolpyruvate + D-Erythrose 4-phosphate + H2O  2-Dehydro-3-deoxy-D-arabino-heptonate 7-phosphate + Orthophosphate
    2.5.1.55
      R03254 3-Deoxy-D-manno-octulosonate 8-phosphate + Orthophosphate  Phosphoenolpyruvate + D-Arabinose 5-phosphate + H2O
    2.5.1.56
      R01804 N-Acetylneuraminate + Orthophosphate  N-Acetyl-D-mannosamine + Phosphoenolpyruvate + H2O
      R04435 N-Acetylneuraminate 9-phosphate + Orthophosphate  N-Acetyl-D-mannosamine 6-phosphate + Phosphoenolpyruvate + H2O
    2.5.1.57
      R02769 N-Acylneuraminate 9-phosphate + Orthophosphate  N-Acyl-D-mannosamine 6-phosphate + Phosphoenolpyruvate + H2O
      R04435 N-Acetylneuraminate 9-phosphate + Orthophosphate  N-Acetyl-D-mannosamine 6-phosphate + Phosphoenolpyruvate + H2O
    2.5.1.58
      R09844 trans,trans-Farnesyl diphosphate + Protein-cysteine  S-Farnesyl protein + Diphosphate
    2.5.1.61
      R00084 4 Porphobilinogen + H2O  Hydroxymethylbilane + 4 Ammonia
    2.5.1.62
      R06284 Chlorophyllide + Phytyl diphosphate  Chlorophyll a + Diphosphate
      R09067 Chlorophyllide b + Phytyl diphosphate  Chlorophyll b + Diphosphate
    2.5.1.63
      R09637 S-Adenosyl-L-methionine + Fluoride  5'-Deoxy-5'-fluoroadenosine + L-Methionine
    2.5.1.65
      R07274 O-Phospho-L-serine + Hydrogen sulfide  L-Cysteine + Orthophosphate
      R00897 O-Acetyl-L-serine + Hydrogen sulfide  L-Cysteine + Acetate
    2.5.1.66
      R05465 D-Glyceraldehyde 3-phosphate + L-Arginine  L-N2-(2-Carboxyethyl)arginine + Orthophosphate
    2.5.1.67
      R08948 2 Dimethylallyl diphosphate  Diphosphate + Chrysanthemyl diphosphate
    2.5.1.68
      R08528 Geranyl diphosphate + Isopentenyl diphosphate  2-cis,6-trans-Farnesyl diphosphate + Diphosphate
    2.5.1.69
      R08950 2 Dimethylallyl diphosphate  Diphosphate + Lavandulyl diphosphate
    2.5.1.70
      R08951 Dimethylallyl diphosphate + Naringenin  Diphosphate + Sophoraflavanone B
    2.5.1.71
      R08952 Dimethylallyl diphosphate + Leachianone G  Diphosphate + Sophoraflavanone G
    2.5.1.72
      R04292 Quinolinate + 2 H2O + Orthophosphate  Iminoaspartate + Glycerone phosphate
    2.5.1.73
      R08577 O-Phosphoseryl-tRNA(Cys) + Hydrogen sulfide  L-Cysteinyl-tRNA(Cys) + Orthophosphate
    2.5.1.74
      R10757 all-trans-Polyprenyl diphosphate + 1,4-Dihydroxy-2-naphthoate  Demethylmenaquinol + Diphosphate + CO2
    2.5.1.75
      R01122 Dimethylallyl diphosphate + tRNA adenine  Diphosphate + tRNA containing 6-isopentenyladenosine
    2.5.1.76
      R09530 O-Phospho-L-serine + Sulfite  L-Cysteate + Orthophosphate
    2.5.1.78
      R04457 5-Amino-6-(1-D-ribitylamino)uracil + L-3,4-Dihydroxybutan-2-one 4-phosphate  6,7-Dimethyl-8-(D-ribityl)lumazine + 2 H2O + Orthophosphate
    2.5.1.79
      R09531 S-Adenosylmethioninamine + Spermidine  5'-Methylthioadenosine + Thermospermine + H+
    2.5.1.80
      R09638 Dimethylallyl diphosphate + L-Tryptophan  Diphosphate + 7-(3-Methylbut-2-enyl)-L-tryptophan
    2.5.1.81
      R07475 Geranylgeranyl diphosphate + Isopentenyl diphosphate  all-trans-Pentaprenyl diphosphate + Diphosphate
    2.5.1.82
      R09246 Geranylgeranyl diphosphate + 2 Isopentenyl diphosphate  all-trans-Hexaprenyl diphosphate + 2 Diphosphate
    2.5.1.83
      R09245 trans,trans-Farnesyl diphosphate + 3 Isopentenyl diphosphate  all-trans-Hexaprenyl diphosphate + 3 Diphosphate
    2.5.1.84
      R09250 Geranyl diphosphate + 7 Isopentenyl diphosphate  all-trans-Nonaprenyl diphosphate + 7 Diphosphate
    2.5.1.85
      R09251 Geranylgeranyl diphosphate + 5 Isopentenyl diphosphate  all-trans-Nonaprenyl diphosphate + 5 Diphosphate
    2.5.1.86
      R09244 2-cis,6-trans-Farnesyl diphosphate + 7 Isopentenyl diphosphate  trans,octacis-Decaprenyl diphosphate + 7 Diphosphate
    2.5.1.87
      R05556 trans,trans-Farnesyl diphosphate + n Isopentenyl diphosphate  ditrans,polycis-Polyprenyl diphosphate + n Diphosphate
    2.5.1.88
      R09731 2-cis,6-trans-Farnesyl diphosphate + n Isopentenyl diphosphate  n Diphosphate + trans,polycis-Polyprenyl diphosphate
    2.5.1.89
      R09730 Geranylgeranyl diphosphate + 7 Isopentenyl diphosphate  7 Diphosphate + tritrans,heptacis-Undecaprenyl diphosphate
    2.5.1.90
      R09248 trans,trans-Farnesyl diphosphate + 5 Isopentenyl diphosphate  all-trans-Octaprenyl diphosphate + 5 Diphosphate
    2.5.1.91
      R09249 trans,trans-Farnesyl diphosphate + 7 Isopentenyl diphosphate  all-trans-Decaprenyl diphosphate + 7 Diphosphate
    2.5.1.92
      R01659 Dimethylallyl diphosphate + Isopentenyl diphosphate  Diphosphate + Neryl diphosphate
      R09633 Dimethylallyl diphosphate + 2 Isopentenyl diphosphate  2 Diphosphate + 2-cis,6-cis-Farnesyl diphosphate
      R12638 Neryl diphosphate + Isopentenyl diphosphate  Diphosphate + 2-cis,6-cis-Farnesyl diphosphate
    2.5.1.93
      R09040 4-Hydroxybenzoate + Geranyl diphosphate  Geranyl-hydroxybenzoate + Diphosphate
    2.5.1.94
      R09639 S-Adenosyl-L-methionine + Cl-  5-Deoxy-5-chloroadenosine + L-Methionine
    2.5.1.95
      R09760 Phosphoenolpyruvate + D-Man-beta-(1->4)-GlcA-beta-(1->2)-D-Man-alpha-(1->3)-D-Glc-beta-(1->4)-D-Glc-alpha-1-diphospho-ditrans,octacis-undecaprenol  4,6-CH3(COO-)C-D-Man-beta-(1->4)-D-GlcA-beta-(1->2)-D-Man-alpha-(1->3)-D-Glc-beta-(1->4)-D-Glc-alpha-1-diphospho-ditrans,octacis-undecaprenol + Orthophosphate
    2.5.1.96
      R00702 2 trans,trans-Farnesyl diphosphate  Diphosphate + Presqualene diphosphate
      R07652 2 trans,trans-Farnesyl diphosphate  4,4'-Diapophytoene + 2 Diphosphate
      R09793 Presqualene diphosphate  4,4'-Diapophytoene + Diphosphate
    2.5.1.97
      R09841 2,4-Bis(acetamido)-2,4,6-trideoxy-beta-L-altropyranose + Phosphoenolpyruvate + H2O  Pseudaminic acid + Orthophosphate
    2.5.1.100
      R10201 Fumigaclavine A + Dimethylallyl diphosphate  Fumigaclavine C + Diphosphate
    2.5.1.101
      R10304 2,4-Diacetamido-2,4,6-trideoxy-D-mannopyranose + Phosphoenolpyruvate + H2O  N,N'-Diacetyllegionaminate + Orthophosphate
    2.5.1.102
      R10176 Geranyl diphosphate + 2,4-Dihydroxy-6-pentylbenzoate  Diphosphate + Cannabigerolate
    2.5.1.103
      R00702 2 trans,trans-Farnesyl diphosphate  Diphosphate + Presqualene diphosphate
    2.5.1.104
      R10338 S-Adenosylmethioninamine + Agmatine  5'-Methylthioadenosine + N1-(3-Aminopropyl)agmatine
    2.5.1.105
      R10339 6-Hydroxymethyl-7,8-dihydropterin diphosphate + 4-(beta-D-Ribofuranosyl)aniline 5'-phosphate  N-[(7,8-Dihydropterin-6-yl)methyl]-4-(beta-D-ribofuranosyl)aniline 5'-phosphate + Diphosphate
    2.5.1.106
      R10340 Dimethylallyl diphosphate + Brevianamide F  Diphosphate + Tryprostatin B
    2.5.1.107
      R10341 Dimethylallyl diphosphate + Verruculogen  Diphosphate + Fumitremorgin A
    2.5.1.108
      R10455 S-Adenosyl-L-methionine + L-Histidine-[translation elongation factor 2]  5'-Methylthioadenosine + Peptide 2-(3-carboxy-3-aminopropyl)-L-histidine
    2.5.1.109
      R10456 Dimethylallyl diphosphate + Brevianamide F  Diphosphate + Deoxybrevianamide E
    2.5.1.110
      R10457 Dimethylallyl diphosphate + 12alpha,13alpha-Dihydroxyfumitremorgin C  Diphosphate + Fumitremorgin B
    2.5.1.111
      R06757 3-(4-Hydroxyphenyl)pyruvate + Dimethylallyl diphosphate  3-Dimethylallyl-4-hydroxyphenylpyruvate + Diphosphate
    2.5.1.112
      R08051 Dimethylallyl diphosphate + ATP  Isopentenyladenosine-5'-triphosphate + Diphosphate
      R08052 Dimethylallyl diphosphate + ADP  Isopentenyladenosine-5'-diphosphate + Diphosphate
    2.5.1.113
      R10610 O-Phospho-L-serine + Thiocarboxy-[sulfur-carrier protein]  [Sulfur-carrier protein]-Gly-NH-CH2-C(O)-S-L-cysteine + Orthophosphate
    2.5.1.114
      R10611 S-Adenosyl-L-methionine + 4-Demethylwyosine in tRNA(Phe)  5'-Methylthioadenosine + 7-[(3S)-3-Amino-3-carboxypropyl]-4-demethylwyosine in tRNA(Phe)
    2.5.1.115
      R07500 Phytyl diphosphate + Homogentisate  2-Methyl-6-phytylquinol + Diphosphate + CO2
    2.5.1.116
      R10708 Geranylgeranyl diphosphate + Homogentisate  Diphosphate + 6-Geranylgeranyl-2-methylbenzene-1,4-diol + CO2
    2.5.1.117
      R08782 Homogentisate + all-trans-Nonaprenyl diphosphate  2-Methyl-6-solanyl-1,4-benzoquinol + Diphosphate + CO2
    2.5.1.118
      R10839 O-Acetyl-L-serine + Isoxazolin-5-one  3-(5-Oxoisoxazolin-2-yl)-L-alanine + Acetate
    2.5.1.119
      R10840 O-Acetyl-L-serine + Isoxazolin-5-one  3-(5-Oxoisoxazolin-4-yl)-L-alanine + Acetate
    2.5.1.120
      R10667 S-Adenosyl-L-methionine + 3-[(1-Carboxyvinyl)oxy]benzoate + H2O  6-Amino-6-deoxyfutalosine + L-Methionine + HCO3-
    2.5.1.121
      R10966 Dimethylallyl diphosphate + 5,10-Dihydrophenazine-1-carboxylate  Diphosphate + 9-(Dimethylallyl)-5,10-dihydrophenazine-1-carboxylate
    2.5.1.122
      R10968 Dimethylallyl diphosphate + L-Tyrosine  Diphosphate + 4-O-Dimethylallyl-L-tyrosine
    2.5.1.123
      R10969 Geranyl diphosphate + Flaviolin  3-Linalylflaviolin + Diphosphate
    2.5.1.124
      R11086 Geranyl diphosphate + 2-O,3-Dimethylflaviolin  Diphosphate + 6-Linalyl-2-O,3-dimethylflaviolin
    2.5.1.125
      R11087 Geranyl diphosphate + 2-O,3-Dimethylflaviolin  Diphosphate + 7-O-Geranyl-2-O,3-dimethylflaviolin
    2.5.1.126
      R11088 S-Adenosylmethioninamine + Norspermidine  5'-Methylthioadenosine + Norspermine + H+
    2.5.1.127
      R11089 S-Adenosylmethioninamine + Norspermine  5'-Methylthioadenosine + Caldopentamine + H+
    2.5.1.128
      R11154 2 S-Adenosylmethioninamine + Spermidine  2 5'-Methylthioadenosine + N4-Bis(aminopropyl)spermidine
      R11159 S-Adenosylmethioninamine + Spermidine  5'-Methylthioadenosine + N4-Aminopropylspermidine
      R11160 S-Adenosylmethioninamine + N4-Aminopropylspermidine  5'-Methylthioadenosine + N4-Bis(aminopropyl)spermidine
    2.5.1.129
      R11225 Dimethylallyl phosphate + Reduced FMN  Prenylated FMNH2 + Orthophosphate
    2.5.1.130
      R12255 Phytyl diphosphate + 2-Carboxy-1,4-naphthoquinone  2-Phytyl-1,4-naphthoquinone + Diphosphate + CO2
    2.5.1.131
      R11040 [5-(Aminomethyl)furan-3-yl]methyl diphosphate + gamma-Glutamyltyramine  (4-{4-[2-(gamma-L-Glutamylamino)ethyl]phenoxymethyl}furan-2-yl)methanamine + Diphosphate
    2.5.1.132
      R11439 Phosphoenolpyruvate + D-Mannose 6-phosphate + H2O  3-Deoxy-D-glycero-D-galacto-non-2-ulopyranosonate 9-phosphate + Orthophosphate
    2.5.1.133
      R11514 Geranylgeranyl diphosphate + Bacteriochlorophyllide a  Geranylgeranyl bacteriochlorophyllide a + Diphosphate
      R11517 Bacteriochlorophyllide b + Geranylgeranyl diphosphate  Geranylgeranyl bacteriochlorophyllide b + Diphosphate
    2.5.1.134
      R10305 O-Acetyl-L-serine + L-Homocysteine  L-Cystathionine + Acetate
    2.5.1.135
      R11497 GDP-valienol + Validamine 7-phosphate  Validoxylamine A 7'-phosphate + GDP
      R11239 Validamine 7-phosphate + NDP-1-epi-valienol  Validoxylamine A 7'-phosphate + NDP
      R11250 NDP-1-epi-valienol + 2-Amino-1,5-anhydro-2-deoxyglucitol  Salbostatin 6'-phosphate + NDP
    2.5.1.136
      R11609 Dimethylallyl diphosphate + 2-Acylphloroglucinol  Diphosphate + 2-Acyl-4-prenylphloroglucinol
    2.5.1.137
      R11610 Dimethylallyl diphosphate + 2-Acyl-4-prenylphloroglucinol  Diphosphate + 2-Acyl-4,6-bisprenylphloroglucinol
      R11611 Dimethylallyl diphosphate + 2-Acyl-4,6-bisprenylphloroglucinol  Diphosphate + 2-Acyl-4,6,6-trisprenylcyclohexa-2,4-dien-1-one
    2.5.1.138
      R11602 Geranyl diphosphate + Umbelliferone  Diphosphate + 8-Geranylumbelliferone
      R11603 Geranyl diphosphate + Esculetin  Diphosphate + 8-Geranylesculetin
    2.5.1.139
      R08996 Umbelliferone + Dimethylallyl diphosphate  Demethylsuberosin + Diphosphate
      R09000 Umbelliferone + Dimethylallyl diphosphate  Osthenol + Diphosphate
    2.5.1.140
      R11705 O-Phospho-L-serine + L-Glutamate  N-[(2S)-2-Amino-2-carboxyethyl]-L-glutamate + Orthophosphate
    2.5.1.141
      R07411 Heme + H2O + trans,trans-Farnesyl diphosphate  Heme O + Diphosphate
    2.5.1.142
      R01659 Dimethylallyl diphosphate + Isopentenyl diphosphate  Diphosphate + Neryl diphosphate
      R11940 Dimethylallyl diphosphate + 3 Isopentenyl diphosphate  3 Diphosphate + Nerylneryl diphosphate
      R12638 Neryl diphosphate + Isopentenyl diphosphate  Diphosphate + 2-cis,6-cis-Farnesyl diphosphate
      R12639 2-cis,6-cis-Farnesyl diphosphate + Isopentenyl diphosphate  Diphosphate + Nerylneryl diphosphate
    2.5.1.143
      R12017 Deamino-NAD+ + HCO3-  AMP + Pyridinium-3,5-biscarboxylic acid mononucleotide
    2.5.1.144
      R03132 O-Acetyl-L-serine + Thiosulfate  S-Sulfo-L-cysteine + Acetate
    2.5.1.146
      R12089 Geranyl diphosphate + 3-[(Z)-2-Isocyanoethenyl]-1H-indole  3-Geranyl-3-[(Z)-2-isocyanoethenyl]-1H-indole + Diphosphate
    2.5.1.147
      R12161 5-Amino-6-(1-D-ribitylamino)uracil + L-Tyrosine + S-Adenosyl-L-methionine  5-Amino-5-(4-hydroxybenzyl)-6-(D-ribitylimino)-5,6-dihydrouracil + Iminoglycine + L-Methionine + 5'-Deoxyadenosine
    2.5.1.148
      R02065 2 Geranylgeranyl diphosphate  Diphosphate + Prephytoene diphosphate
      R12280 Prephytoene diphosphate + NADPH + H+  Lycopaoctaene + Diphosphate + NADP+
      R12281 2 Geranylgeranyl diphosphate + NADPH + H+  Lycopaoctaene + 2 Diphosphate + NADP+
    2.5.1.149
      R12283 Dimethylallyl diphosphate + Lycopene + Acceptor + H2O  Nonaflavuxanthin + Reduced acceptor + Diphosphate
      R12284 Dimethylallyl diphosphate + Nonaflavuxanthin + Acceptor + H2O  Flavuxanthin + Reduced acceptor + Diphosphate
    2.5.1.150
      R12285 Dimethylallyl diphosphate + Lycopene + H2O  Dihydroisopentenyldehydrorhodopin + Diphosphate
      R12286 Dimethylallyl diphosphate + Isopentenyldehydrorhodopin + H2O  Dihydrobisanhydrobacterioruberin + Diphosphate
    2.5.1.152
      R12341 S-Adenosyl-L-methionine + D-Histidine  (2S)-2-Amino-4-{[(1R)-1-carboxy-2-(1H-imidazol-4-yl)ethyl]amino}butanoate + 5'-Methylthioadenosine
    2.5.1.153
      R12669 Tuberculosinyl diphosphate + Adenosine  1-Tuberculosinyladenosine + Diphosphate
    2.5.1.154
      R12945 2 ATP + 2 Cob(II)alamin + [Reduced NADPH---hemoprotein reductase]  2 Diphosphate + 2 Orthophosphate + 2 Cobamide coenzyme + [Oxidized NADPH---hemoprotein reductase]
      R01492 ATP + Cob(I)alamin  Triphosphate + Cobamide coenzyme
    2.5.1.155
      R13006 all-trans-Pentaprenyl diphosphate + sn-Glycerol 1-phosphate  sn-3-O-(Farnesylgeranyl)glycerol 1-phosphate + Diphosphate
    2.5.1.156
      R13007 all-trans-Pentaprenyl diphosphate + sn-3-O-(Farnesylgeranyl)glycerol 1-phosphate  2,3-Bis-O-(geranylfarnesyl)-sn-glycerol 1-phosphate + Diphosphate
    2.5.1.158
      R13302 Dimethylallyl diphosphate + 5 Isopentenyl diphosphate  all-trans-Hexaprenyl diphosphate + 5 Diphosphate
    2.5.1.159
      R13303 Dimethylallyl diphosphate + Hapalindole G  Ambiguine A + Diphosphate
      R13304 Dimethylallyl diphosphate + Hapalindole U  Ambiguine H + Diphosphate
    2.5.1.160
      R13363 O-Phospho-L-homoserine + L-Cysteine  L-Cystathionine + Orthophosphate
    2.5.1.161
      R13435 S-Adenosyl-L-methionine + NAD+  5'-Methylthioadenosine + (4aR,7S)-2-(Adenosyl(5')diphospho(5)ribosyl)-7-amino-4-carbamoyl-4a,5,6,7-tetrahydro-2H-cyclopenta[c]pyridine-7-carboxylate
    2.5.1.-
      R01288 O-Succinyl-L-homoserine + Hydrogen sulfide  L-Homocysteine + Succinate
      R05267 Hydrochloric acid + Hydroquinone + Glutathione disulfide  Chlorohydroquinone + 2 Glutathione
      R05269 2,5-Dichlorohydroquinone + 2 Glutathione  Chlorohydroquinone + Glutathione disulfide + Hydrochloric acid
      R05555 trans,trans-Farnesyl diphosphate + Isopentenyl diphosphate  trans,trans,cis-Geranylgeranyl diphosphate + Diphosphate
      R05611 all-trans-Octaprenyl diphosphate + Diphosphate  all-trans-Heptaprenyl diphosphate + Isopentenyl diphosphate
      R05612 all-trans-Hexaprenyl diphosphate + Isopentenyl diphosphate  all-trans-Heptaprenyl diphosphate + Diphosphate
      R05613 all-trans-Pentaprenyl diphosphate + Isopentenyl diphosphate  all-trans-Hexaprenyl diphosphate + Diphosphate
      R07267 all-trans-Octaprenyl diphosphate + Isopentenyl diphosphate  Diphosphate + all-trans-Nonaprenyl diphosphate
      R07269 di-trans,poly-cis-Decaprenyl diphosphate + Isopentenyl diphosphate  Diphosphate + di-trans,poly-cis-Undecaprenyl diphosphate
      R08605 N-Hydroxyl-tryptamine  Indole-3-acetaldehyde oxime
      R08609 Indole  Indole-3-acetate
      R08747 all-trans-Nonaprenyl diphosphate + Isopentenyl diphosphate  all-trans-Decaprenyl diphosphate + Diphosphate
      R08748 trans,trans,cis-Geranylgeranyl diphosphate + Isopentenyl diphosphate  di-trans,poly-cis-Pentaprenyl diphosphate + Diphosphate
      R08749 di-trans,poly-cis-Pentaprenyl diphosphate + Isopentenyl diphosphate  di-trans,poly-cis-Hexaprenyl diphosphate + Diphosphate
      R08750 di-trans,poly-cis-Hexaprenyl diphosphate + Isopentenyl diphosphate  di-trans,poly-cis-Heptaprenyl diphosphate + Diphosphate
      R08751 di-trans,poly-cis-Heptaprenyl diphosphate + Isopentenyl diphosphate  di-trans,poly-cis-Octaprenyl diphosphate + Diphosphate
      R08752 di-trans,poly-cis-Octaprenyl diphosphate + Isopentenyl diphosphate  di-trans,poly-cis-Nonaprenyl diphosphate + Diphosphate
      R08753 di-trans,poly-cis-Nonaprenyl diphosphate + Isopentenyl diphosphate  di-trans,poly-cis-Decaprenyl diphosphate + Diphosphate
      R09064 Bacteriochlorophyllide c + trans,trans-Farnesyl diphosphate  Bacteriochlorophyll c + Diphosphate
      R09065 Bacteriochlorophyllide d + trans,trans-Farnesyl diphosphate  Bacteriochlorophyll d + Diphosphate
      R10365 Paspalinine + Dimethylallyl diphosphate  Aflatrem + Diphosphate
      R10370 Lolitriol + Dimethylallyl diphosphate  Lolitrem E + Diphosphate
      R10380 Terpendole I + Dimethylallyl diphosphate  Terpendole J + Diphosphate
      R12050 2-Methylquinolin-4-ol + trans,trans-Farnesyl diphosphate  Aurachin D + Diphosphate
      R12437 Histidyltryptophyldiketopiperazine + Dimethylallyl diphosphate  Roquefortine D + Diphosphate
      R12439 Dehydrohistidyltryptophyldiketopiperazine + Dimethylallyl diphosphate  Roquefortine C + Diphosphate
      R12565 2,4-Diacetamido-2,4,6-trideoxy-beta-L-gulose + Phosphoenolpyruvate + H2O  5,7-Diacetamido-3,5,7,9-tetradeoxy-L-glycero-D-galacto-non-2-ulosonic acid + Orthophosphate
      R12567 2-Acetamido-4-(D-alanylamino)-2,4,6-trideoxy-D-mannopyranose + Phosphoenolpyruvate + H2O  5-N-Acetyl-7-N-(D-alanyl)-legionaminic acid + Orthophosphate
      R12699 sn-Glycerol 1-phosphate + all-trans-Heptaprenyl diphosphate  Heptaprenylglyceryl phosphate + Diphosphate
      R12881 Bergaptol + Geranyl diphosphate  Bergamottin + Diphosphate
2.6 Transferring nitrogenous groups
  2.6.1 Transaminases
    2.6.1.1
      R00355 L-Aspartate + 2-Oxoglutarate  Oxaloacetate + L-Glutamate
      R00694 L-Phenylalanine + 2-Oxoglutarate  Phenylpyruvate + L-Glutamate
      R00734 L-Tyrosine + 2-Oxoglutarate  3-(4-Hydroxyphenyl)pyruvate + L-Glutamate
      R00895 L-Cysteine + 2-Oxoglutarate  Mercaptopyruvate + L-Glutamate
      R00896 L-Cysteine + 2-Oxoglutarate  Mercaptopyruvate + Glutamate
      R02433 L-Cysteate + 2-Oxoglutarate  3-Sulfopyruvate + L-Glutamate
      R02619 3-Sulfino-L-alanine + 2-Oxoglutarate  3-Sulfinylpyruvate + L-Glutamate
      R05052 L-erythro-4-Hydroxyglutamate + 2-Oxoglutarate  (4R)-4-Hydroxy-2-oxoglutarate + L-Glutamate
    2.6.1.2
      R00258 L-Alanine + 2-Oxoglutarate  Pyruvate + L-Glutamate
    2.6.1.3
      R00895 L-Cysteine + 2-Oxoglutarate  Mercaptopyruvate + L-Glutamate
    2.6.1.4
      R00372 Glycine + 2-Oxoglutarate  Glyoxylate + L-Glutamate
    2.6.1.5
      R00734 L-Tyrosine + 2-Oxoglutarate  3-(4-Hydroxyphenyl)pyruvate + L-Glutamate
      R00694 L-Phenylalanine + 2-Oxoglutarate  Phenylpyruvate + L-Glutamate
      R07396 4-Methylthio-2-oxobutanoic acid + L-Glutamate  L-Methionine + 2-Oxoglutarate
    2.6.1.6
      R01090 L-Leucine + 2-Oxoglutarate  4-Methyl-2-oxopentanoate + L-Glutamate
      R01214 L-Valine + 2-Oxoglutarate  3-Methyl-2-oxobutanoic acid + L-Glutamate
    2.6.1.7
      R01956 L-Kynurenine + 2-Oxoglutarate  4-(2-Aminophenyl)-2,4-dioxobutanoate + L-Glutamate
      R03445 4-(2-Aminophenyl)-2,4-dioxobutanoate  4-Hydroxy-2-quinolinecarboxylic acid + H2O
      R12688 L-Kynurenine + 2-Oxoglutarate  4-Hydroxy-2-quinolinecarboxylic acid + L-Glutamate + H2O
      R03954 Xanthurenic acid + H2O  4-(2-Amino-3-hydroxyphenyl)-2,4-dioxobutanoate
      R04171 3-Hydroxy-L-kynurenine + 2-Oxoglutarate  4-(2-Amino-3-hydroxyphenyl)-2,4-dioxobutanoate + L-Glutamate
    2.6.1.9
      R03243 L-Histidinol phosphate + 2-Oxoglutarate  3-(Imidazol-4-yl)-2-oxopropyl phosphate + L-Glutamate
      R00694 L-Phenylalanine + 2-Oxoglutarate  Phenylpyruvate + L-Glutamate
      R00734 L-Tyrosine + 2-Oxoglutarate  3-(4-Hydroxyphenyl)pyruvate + L-Glutamate
    2.6.1.11
      R02283 N-Acetylornithine + 2-Oxoglutarate  N-Acetyl-L-glutamate 5-semialdehyde + L-Glutamate
    2.6.1.12
      R01261 L-Alanine + 2-Oxo acid  Pyruvate + L-Amino acid
      R00400 L-Alanine + Oxaloacetate  Pyruvate + L-Aspartate
    2.6.1.13
      R01343 L-Ornithine + 2-Oxo acid  L-Glutamate 5-semialdehyde + L-Amino acid
      R00667 L-Ornithine + 2-Oxoglutarate  L-Glutamate 5-semialdehyde + L-Glutamate
      R00668 L-Ornithine + 2-Oxoglutarate  Delta1-Pyrroline-5-carboxylate + L-Glutamate + H2O
    2.6.1.14
      R01346 L-Asparagine + 2-Oxo acid  2-Oxosuccinamate + L-Amino acid
    2.6.1.15
      R00576 L-Glutamine + Pyruvate  2-Oxoglutaramate + L-Alanine
    2.6.1.16
      R00768 L-Glutamine + D-Fructose 6-phosphate  L-Glutamate + D-Glucosamine 6-phosphate
    2.6.1.17
      R04475 N-Succinyl-LL-2,6-diaminoheptanedioate + 2-Oxoglutarate  N-Succinyl-2-L-amino-6-oxoheptanedioate + L-Glutamate
    2.6.1.18
      R00907 L-Alanine + 3-Oxopropanoate  Pyruvate + beta-Alanine
      R04187 L-Alanine + (S)-Methylmalonate semialdehyde  Pyruvate + L-3-Aminoisobutanoate
    2.6.1.19
      R01648 4-Aminobutanoate + 2-Oxoglutarate  Succinate semialdehyde + L-Glutamate
      R00908 beta-Alanine + 2-Oxoglutarate  3-Oxopropanoate + L-Glutamate
    2.6.1.21
      R01148 D-Alanine + 2-Oxoglutarate  Pyruvate + D-Glutamate
      R01344 D-Amino acid + Pyruvate  2-Oxo acid + D-Alanine
      R01582 D-Phenylalanine + 2-Oxoglutarate  Phenylpyruvate + D-Glutamate
      R02459 D-Ornithine + 2-Oxo acid  5-Amino-2-oxopentanoic acid + D-Amino acid
      R02851 D-Lysine + 2-Oxo acid  6-Amino-2-oxohexanoate + D-Amino acid
      R02924 D-Arginine + 2-Oxo acid  5-Guanidino-2-oxopentanoate + D-Amino acid
      R05053 D-Aspartate + (4R)-4-Hydroxy-2-oxoglutarate  Oxaloacetate + L-erythro-4-Hydroxyglutamate
    2.6.1.22
      R04188 L-3-Aminoisobutanoate + 2-Oxoglutarate  (S)-Methylmalonate semialdehyde + L-Glutamate
    2.6.1.23
      R05052 L-erythro-4-Hydroxyglutamate + 2-Oxoglutarate  (4R)-4-Hydroxy-2-oxoglutarate + L-Glutamate
      R03266 4-Hydroxy-L-glutamate + 2-Oxoglutarate  4-Hydroxy-2-oxoglutarate + L-Glutamate
    2.6.1.24
      R03207 3,5-Diiodo-L-tyrosine + 2-Oxoglutarate  3,5-Diiodo-4-hydroxyphenylpyruvate + L-Glutamate
    2.6.1.26
      R03952 Triiodothyronine + 2-Oxoglutarate  3,5,3'-Triiodothyropyruvate + L-Glutamate
    2.6.1.27
      R00684 L-Tryptophan + 2-Oxoglutarate  Indolepyruvate + L-Glutamate
      R02700 5-Hydroxy-L-tryptophan + 2-Oxoglutarate  5-Hydroxyindolepyruvate + L-Glutamate
    2.6.1.28
      R01376 L-Tryptophan + Phenylpyruvate  Indolepyruvate + L-Phenylalanine
    2.6.1.29
      R07275 alpha,omega-Diamine + 2-Oxoglutarate  omega-Aminoaldehyde + L-Glutamate
      R01155 Putrescine + 2-Oxoglutarate  4-Aminobutyraldehyde + L-Glutamate
    2.6.1.30
      R01712 Pyridoxamine + Pyruvate  Pyridoxal + L-Alanine
    2.6.1.31
      R01713 Pyridoxamine + Oxaloacetate  Pyridoxal + L-Aspartate
    2.6.1.32
      R02200 L-Valine + (S)-3-Methyl-2-oxopentanoic acid  3-Methyl-2-oxobutanoic acid + L-Isoleucine
    2.6.1.33
      R02773 dTDP-4-amino-4,6-dideoxy-D-glucose + 2-Oxoglutarate  dTDP-4-oxo-6-deoxy-D-glucose + L-Glutamate
      R02772 dTDP-4-acetamido-4,6-dideoxy-D-glucose + 2-Oxoglutarate + CoA  dTDP-4-oxo-6-deoxy-D-glucose + L-Glutamate + Acetyl-CoA
    2.6.1.34
      R04529 UDP-2-acetamido-4-amino-2,4,6-trideoxy-alpha-D-glucose + 2-Oxoglutarate  UDP-2-acetamido-4-dehydro-2,6-dideoxyglucose + L-Glutamate
    2.6.1.35
      R00373 Glycine + Oxaloacetate  Glyoxylate + L-Aspartate
    2.6.1.36
      R00457 L-Lysine + 2-Oxoglutarate  L-2-Aminoadipate 6-semialdehyde + L-Glutamate
    2.6.1.37
      R04152 2-Aminoethylphosphonate + Pyruvate  Phosphonoacetaldehyde + L-Alanine
    2.6.1.38
      R01161 L-Histidine + 2-Oxoglutarate  Imidazol-5-yl-pyruvate + L-Glutamate
    2.6.1.39
      R01939 L-2-Aminoadipate + 2-Oxoglutarate  2-Oxoadipate + L-Glutamate
    2.6.1.40
      R02050 (R)-3-Amino-2-methylpropanoate + Pyruvate  2-Methyl-3-oxopropanoate + L-Alanine
    2.6.1.41
      R03001 D-Methionine + Pyruvate  4-Methylthio-2-oxobutanoic acid + L-Alanine
    2.6.1.42
      R01090 L-Leucine + 2-Oxoglutarate  4-Methyl-2-oxopentanoate + L-Glutamate
      R01214 L-Valine + 2-Oxoglutarate  3-Methyl-2-oxobutanoic acid + L-Glutamate
      R02199 L-Isoleucine + 2-Oxoglutarate  (S)-3-Methyl-2-oxopentanoic acid + L-Glutamate
      R10991 (S)-2-Aminobutanoate + 2-Oxoglutarate  2-Oxobutanoate + L-Glutamate
    2.6.1.43
      R02271 5-Aminolevulinate + Pyruvate  4,5-Dioxopentanoate + L-Alanine
    2.6.1.44
      R00369 L-Alanine + Glyoxylate  Pyruvate + Glycine

Name of this hierarchy: Enzymatic Reactions
KEGG BRITE hierarchy br08201
